High-throughput approach to optimize and understand nanoparticle protein degraders
A high-throughput approach to optimize and understand nanoparticle protein degraders. Joppe Oldenburg, et al. Nanoscale Adv. 2025 Nov 17;8(2). PMC12666540, F1

Schematic overview. (A) Nanoparticles in the library either have no antibodies, only targeting modules (single-target) or both a targeting module and a scavenging module (dual-target). Throughout this work, the targeting module is cetuximab, an antibody against EGFR. The scavenging module is either a protein or an antibody against an internalizing receptor. (B) Schematic representation of the pathway that single-target and dual-target particles are expected to follow. Single-target particles are expected to recycle the antigen back to the membrane, while dual-target particles are expected to hijack this pathway, resulting in a lowering in the expression of the receptor. (C) Overview of the workflow. First, a NP library is synthesized consisting of NPs made of different materials, with different sizes, conjugation methods and number of antibodies. Then, their concentration is normalized based on their fluorescence before they are administered to the cells. The NP uptake and the effect on EGFR expression are assessed using high-content imaging
